Pathway: L-lysine biosynthesis via DAP pathway
Organism: Yersinia enterocolitica serotype O:8 / biotype 1B (strain NCTC 13174 / 8081)

Class: Amino-acid biosynthesis

Sub-pathway: (S)-tetrahydrodipicolinate from L-aspartate
Step 3 of 4: 4-hydroxy-tetrahydrodipicolinate synthase, gene dapA (YE1137), UniProt A1JL07, EC 4.3.3.7
  L-aspartate 4-semialdehyde + pyruvate = (2S,4S)-4-hydroxy-2,3,4,5-tetrahydrodipicolinate + H2O + H(+) [RHEA:34171]
  Location: Cytoplasm
  Function: Catalyzes the condensation of (S)-aspartate-beta-semialdehyde [(S)-ASA] and pyruvate to 4-hydroxy-tetrahydrodipicolinate (HTPA).
  Evidence for the pathway: by sequence model
Step 4 of 4: 4-hydroxy-tetrahydrodipicolinate reductase, gene dapB (YE0620), UniProt A1JJE5, EC 1.17.1.8
  (S)-2,3,4,5-tetrahydrodipicolinate + NAD(+) + H2O = (2S,4S)-4-hydroxy-2,3,4,5-tetrahydrodipicolinate + NADH + H(+) [RHEA:35323]
  (S)-2,3,4,5-tetrahydrodipicolinate + NADP(+) + H2O = (2S,4S)-4-hydroxy-2,3,4,5-tetrahydrodipicolinate + NADPH + H(+) [RHEA:35331]
  Location: Cytoplasm
  Function: Catalyzes the conversion of 4-hydroxy-tetrahydrodipicolinate (HTPA) to tetrahydrodipicolinate.
  Evidence for the pathway: by sequence model

Sub-pathway: LL-2,6-diaminopimelate from (S)-tetrahydrodipicolinate (succinylase route)
Step 1 of 3: 2,3,4,5-tetrahydropyridine-2,6-dicarboxylate N-succinyltransferase, gene dapD (YE3287), UniProt A1JP86, EC 2.3.1.117
  (S)-2,3,4,5-tetrahydrodipicolinate + succinyl-CoA + H2O = (S)-2-succinylamino-6-oxoheptanedioate + CoA [RHEA:17325]
  Location: Cytoplasm
  Evidence for the pathway: by sequence model
Step 3 of 3: Succinyl-diaminopimelate desuccinylase, gene dapE (YE1147), UniProt A1JL17, EC 3.5.1.18
  N-succinyl-(2S,6S)-2,6-diaminopimelate + H2O = (2S,6S)-2,6-diaminopimelate + succinate [RHEA:22608]
  Cofactors: Zn(2+), Co(2+)
  Function: Catalyzes the hydrolysis of N-succinyl-L,L-diaminopimelic acid (SDAP), forming succinate and LL-2,6-diaminopimelate (DAP), an intermediate involved in the bacterial biosynthesis of lysine and meso-diaminopimelic acid, an essential component of bacterial cell walls.
  Evidence for the pathway: by sequence model

Sub-pathway: DL-2,6-diaminopimelate from LL-2,6-diaminopimelate
Step 1 of 1: Diaminopimelate epimerase, gene dapF (YE0192), UniProt A1JI90, EC 5.1.1.7
  (2S,6S)-2,6-diaminopimelate = meso-2,6-diaminopimelate [RHEA:15393]
  Location: Cytoplasm
  Evidence for the pathway: by sequence model
